Candidate Homo sapiens genes, from OCR of the figure and alias matching: NOTCH1, NOTCH4, NOTCH2, NOTCH3

Caption: Notch signaling pathway in CSCs (By Figdraw). Notch receptors (Notch 1-4 in mammals) interact with ligands (such as Delta-like ligands and Jagged/Serrate ligands) on neighboring cells. This interaction triggers a series of proteolytic cleavage events that release the intracellular domain of Notch (NICD). NICD then translocates into the nucleus, where it forms a transcriptional activation complex with other proteins, including the CSL (CBF1/Suppressor of Hairless/Lag-1) transcription factor. This complex regulates the expression of target genes involved in various cellular processes. Dysregulation of the Notch signaling pathway has been implicated in numerous diseases, including cancer, neurodevelopmental disorders, and cardiovascular diseases
Paper: The roles of cancer stem cells and therapeutic implications in melanoma. Xiaoli Mu, et al. Front Immunol. 2024;15(NA). PMC11602477, F2
Pathway figure: Notch signaling pathway in CSCs (By Figdraw)
